Pathway: glycine biosynthesis
Organism: Trichlorobacter lovleyi (strain ATCC BAA-1151 / DSM 17278 / SZ) (Geobacter lovleyi)

Class: Amino-acid biosynthesis

Sub-pathway: glycine from L-serine
Step 1 of 1: Serine hydroxymethyltransferase, gene glyA (Glov_1932), UniProt B3E1Z8, EC 2.1.2.1
  (6R)-5,10-methylene-5,6,7,8-tetrahydrofolate + glycine + H2O = (6S)-5,6,7,8-tetrahydrofolate + L-serine [RHEA:15481]
  Cofactors: pyridoxal 5'-phosphate
  Location: Cytoplasm
  Function: Catalyzes the reversible interconversion of serine and glycine with tetrahydrofolate (THF) serving as the one-carbon carrier. This reaction serves as the major source of one-carbon groups required for the biosynthesis of purines, thymidylate, methionine, and other important biomolecules. Also exhibits THF-independent aldolase activity toward beta-hydroxyamino acids, producing glycine and aldehydes, via a retro-aldol mechanism.
  Evidence for the pathway: by sequence model
